Type: synthetic organic

Targets:
IP3R1 [ITPR1] (activator, non-selective; human; pharmacological; nM range)
IP3R2 [ITPR2] (activator, non-selective; human; pharmacological; nM range)

Ligand: adenophostin A